Enzyme: JAK2
Species: Oryctolagus cuniculus
Database: iPTMnet
Note: the organism is that of the substrates

Substrates (phosphorylation sites) (1):
- HLTF (helicase like transcription factor): Y195 (UniProt); PMID 21457752
